Ortholog: oplophorus-luciferin 2-monooxygenase non-catalytic subunit
KEGG ortholog K21824

[Functional classification]
  KEGG Orthology (KO) > Not Included in Pathway or Brite > Unclassified: metabolism > Secondary metabolism

[References]
  Inouye S et al. Secretional luciferase of the luminous shrimp Oplophorus gracilirostris: cDNA cloning of a novel imidazopyrazinone luciferase(1). FEBS Lett 481:19-25 (2000) doi:10.1016/S0014-5793(00)01963-3
